Relations of Homo sapiens ANKRD49 in Comparative Toxicogenomics Database, through Pathway Commons
Pathway Commons computed the links between genes from records about chemicals. Many just mean that two genes share a chemical or a treatment in the cited papers.

ANKRD49 has its expression controlled by INS [PMID 28628672].
ANKRD49 is affected by 3-isobutyl-1-methyl-7H-xanthine [PMID 28628672]; CGP 52608 [PMID 28238834]; aflatoxin B1 [PMID 27153756]; alpha phellandrene [PMID 25075043]; atrazine [PMID 22378314]; bisphenol A [PMID 28628672]; copper(II) sulfate [PMID 19549813]; dexamethasone [PMID 28628672]; dicrotophos [PMID 28302478]; doxorubicin [PMID 29803840]; indometacin [PMID 28628672]; ozone [PMID 35430440]; potassium chromate [PMID 22714537]; sunitinib [PMID 31533062]; valproic acid [PMID 29154799].
ANKRD49 is in a complex with RORA.